Organism: Homo sapiens
Source: OmniPath curated transcription factor targets

Targets, with the resources that list them (1):
- PPARGC1B (PPARG coactivator 1 beta): KEGG

Transcription factor: TFAM (transcription factor A, mitochondrial)
